Carbapenem biosynthesis - general in Dolosigranulum pigrum
Subsystem of iDPM21RW: Model of Dolosigranulum pigrum 83VPs KB5 (BioModels MODEL2012220003), a genome-scale metabolic model of Dolosigranulum pigrum. It holds 1 reaction and 1 gene.

reaction | equation | compartment | EC | gene rule | PMID
Acyl Carrier Protein Synthase | Coenzyme A + H2O → 2 H+ + Pantetheine 4'-phosphate + Adenosine 3',5'-bisphosphate | cytosol | 3.6.1.- | WP_143333461.1 | -